Uba1y (MGI:MGI:98891)
GO-CAM causal activity model. Organism: Mus musculus.

Annotated activities:
- Uba1y has ubiquitin activating enzyme activity [PMID 6327059]